Comparative Genomics Supports Sex and Meiosis in Diverse Amoebozoa.
Comparative Genomics Supports Sex and Meiosis in Diverse Amoebozoa. Paulo G Hofstatter, et al. Genome Biol Evol. 2018 Nov;10(11):3118-3128. PMC6263441, F1

—Life cycle highlighting main processes happening upon meiosis and plasmogamy/karyogamy: (a) duplication of DNA during interphase (synthesis phase); (b) meiosis-specific bouquet formation, promoted by BQT1 and BQT2 in Schizosaccharomyces pombe (; ); (c) the assembly of synaptonemal complex (; ) involves many meiosis-specific structural proteins, some of them high conserved, PHC2 and HOP1 (; ) and ZMM complex protein ZIP4/SPO22 (); (d) sister chromatids are kept close together by cohesin complexes, composed by SMC1, SMC3, RAD21 or its meiotic paralog REC8 (; ; ; ), which keep together sister chromatids until anaphase II when they are finally cleaved by separases (); double-strand breaks are introduced onto DNA by SPO11 and TopoVIB-like proteins working as dimers or tetramers (; ; ); before the activation of the homologous recombination machinery SPO11 is removed and DNA strands are processed (resection) by MRN complex (MRE11, RAD50 and NBS1) resulting in the single 3′ strand used for invasion of the homologous chromosome, where it is extended by a DNA polymerase forming a D-loop (; ; ); (e) homologous recombination mediated by RAD51A and its meiotic paralog DMC1, HOP2 and MND1 (; ); (f) chiasmata contain double-Holliday junctions, which can be resolved in order to promote cross-overs by two main pathways: the main interference bearing pathway I, which involves MER3, MSH4-5, MLH1-3, EXO1, and SGS1 (; ; ; ) and pathway II, which involves MUS81 and MMS4 (; ); the correct assortment of chromosomes depends on the occurrence of cross-overs (); both pathways work at the same time, but pathway I is responsible for most cross-overs in Saccharomyces and Arabidopsis; however, some organisms relay completely on pathway II for cross-over resolution (Schizosaccharomyces pombe and Tetrahymena thermophila) (; ; ); (g) the mismatches formed are corrected by the nuclear mismatch repair system composed basically by MSH2-6 and MLH1-PMS1 (in yeast) (); (h) canonical meiosis results in four haploid cells; (i) Gametes of a single mating type express the transmembrane HAP2, that facilitates cell membrane fusion (; ); (j) GEX1 is a nuclear membrane protein involved in karyogamy (). Proteins considered to be meiosis-specific are highlighted with a red box.

Automatic matches of the figure's words to Homo sapiens gene names (unchecked): SMC3, RAD21, REC8, SPO11, DMC1, MSH2, MSH6, MLH1, MSH4, MSH5, MUS81
